Polypeptide chain elongation in Chlamydia pneumoniae (Chlamydophila pneumoniae)

Class: Protein biosynthesis

Member: Elongation factor P 1, gene efp1 (CPn_0184), UniProt Q9Z900
  Location: Cytoplasm
  Function: Involved in peptide bond synthesis. Stimulates efficient translation and peptide-bond synthesis on native or reconstituted 70S ribosomes in vitro. Probably functions indirectly by altering the affinity of the ribosome for aminoacyl-tRNA, thus increasing their reactivity as acceptors for peptidyl transferase (By similarity).
Member: Elongation factor P 2, gene efp2 (CPn_0895), UniProt Q9Z711
  Location: Cytoplasm
  Function: Involved in peptide bond synthesis. Stimulates efficient translation and peptide-bond synthesis on native or reconstituted 70S ribosomes in vitro. Probably functions indirectly by altering the affinity of the ribosome for aminoacyl-tRNA, thus increasing their reactivity as acceptors for peptidyl transferase (By similarity).
